MNXR102809: Phosphatidylinositol-4-phosphate 4-phosphatase (C16:0,C16:0)

Reaction: 1-Phosphatidyl-1D-myo-inositol 4-phosphate (homo sapiens, C16:0, C16:0) (MNXM146433) + H2O (WATER) = Phosphatidylinositol (homo sapiens, C16:0, C16:0) (MNXM147259) + phosphate (MNXM9)
Not balanced or not checked.

The same reaction in each source database:
- BiGG PI4PP_16_0_16_0 (Phosphatidylinositol-4-phosphate 4-phosphatase (C16:0,C16:0)): Phosphate + Phosphatidylinositol (homo sapiens, C16:0, C16:0) = H2O H2O + 1-Phosphatidyl-1D-myo-inositol 4-phosphate (homo sapiens, C16:0, C16:0)
